A compound

[Properties]
* Formula: C16H22O4
* Exact mass: 278.1518
* Mol weight: 278.34

This compound is Diisobutyl phthalate.
KEGG compound C15205
Also called: DIBP

[Cross-references]
* CAS: 84-69-5
* PubChem: 17396202
* NIKKAJI: J3.535A
